Relations of Homo sapiens RIPPLY3 in Comparative Toxicogenomics Database, through Pathway Commons
Gene-to-gene relations here were derived automatically, often by joining two papers through a shared chemical. They need not mean that one gene acts on the other.

RIPPLY3 has its expression controlled by NOG [PMID 27188386].
RIPPLY3 is affected by 5-aza-2'-deoxycytidine [PMID 23300844]; 7,12-dimethyltetraphene [PMID 21527772]; CGP 52608 [PMID 28238834]; Copper [PMID 20971185]; N(alpha)-methyl-L-tryptophan [PMID 31054353]; Resveratrol [PMID 23557933]; actinomycin D [PMID 21527772]; aflatoxin B1 [PMID 20106945, 21527772, 21632981]; all-trans-retinoic acid [PMID 20488242, 21934132, 28689802]; benzo[a]pyrene [PMID 20106945, 21632981, 22228805, 22316170, 22610609, 27901495]; birabresib [PMID 35486664]; bisphenol A [PMID 31601247]; cisplatin [PMID 23300844, 27392435]; copper(II) sulfate [PMID 19549813]; cyclophosphamide [PMID 21527772]; cyclosporin A [PMID 20106945]; dorsomorphin [PMID 27188386]; etoposide [PMID 21527772]; fulvestrant [PMID 31601247]; mercury dibromide [PMID 27188386]; p-chloromercuribenzoic acid [PMID 26272509, 27188386]; pentanal [PMID 26079696]; phenylmercury acetate [PMID 26272509, 27188386]; quercetin [PMID 21632981]; silicon dioxide [PMID 34973136].
RIPPLY3 is affected by sodium arsenite [PMID 34032870]; trichostatin A [PMID 24935251]; urethane [PMID 28818685]; valproic acid [PMID 21427059, 23179753, 24383497, 24935251, 25192806, 25979313 and 1 more]; zoledronic acid [PMID 24714768].
RIPPLY3 is in a complex with RORA.